# neuropeptide
Organism: Homo sapiens
Source: CellPhoneDB, functional category of intercellular communication
Parent category: ligand

Members (2):
- NPFF, NPY